SHCHC (cpd03451) in ModelSEED biochemistry

formula C11H10O6, charge -2, mass 238.0; SMILES O=C([O-])C=CC(=O)C1=CCC[C@@H](O)[C@@H]1C(=O)[O-]; InChIKey GVYBFSDADFOMAI-PSASIEDQSA-L

Synonyms: (1R,6R)-2-succinyl-6-hydroxy-2,4-cyclohexadiene-1-carboxylate; (1R,6R)-6-hydroxy-2-succinylcyclohexa-2,4-diene-1-carboxylate; (1R,6R)-2-(3-carboxylatopropanoyl)-6-hydroxycyclohexa-2,4-diene-1-carboxylate; (1R,6R)-2-Succinyl-6-hydroxy-2,4-cyclohexadiene-1-carboxylate; (1R,6R)-6-Hydroxy-2-succinylcyclohexa-2,4-diene-1-carboxylate; (1R,6R)-6-hydroxy-2-succinyl-cyclohexa-2,4-diene-1-carboxylate; (1S,6R)-6-Hydroxy-2-succinylcyclohexa-2,4-diene-1-carboxylate; 2-(3-CARBOXYPROPIONYL)-6-HYDROXY-CYCLOHEXA-2,4-DIENE CARBOXYLIC ACID

KEGG C05817; MetaCyc CPD-9923; ChEBI 58689; BiGG 2shchc

Formed in:
- Isochorismate + Succinatesemialdehyde-thiamindiphosphateanion <=> Pyruvate + TPP + SHCHC (rxn03398)
- 2-Oxoglutarate + H+ + Isochorismate => CO2 + Pyruvate + SHCHC (rxn04675, EC 2.5.1.64, 4.1.1.71)
- 4-Oxobutanoate + Isochorismate => Pyruvate + SHCHC (rxn10626)
- 2-Succinyl-5-enolpyruvyl-6-hydroxy-3-cyclohexene-1-carboxylate => Pyruvate + SHCHC (rxn11703, EC 4.2.99.20)
- SHCHC [inside] <=> SHCHC [outside] (rxn32465)
Consumed in:
- SHCHC => H2O + Succinylbenzoate (rxn02832, EC 4.2.1.113)